Organism: Homo sapiens

Regulation collected from pathway and interaction resources:
- FOXP3 (Forkhead box protein P3) regulates transcription of [this gene product] [HTRIdb; PMID 20554955]

Intercellular roles and location: cell surface, extracellular, intracellular, receptor, transmembrane, transporter

Target: ABCA6
Identifier: Q8N139
Protein name: ATP-binding cassette sub-family A member 6